MNXR131165: 4-hydroxyacetophenone monooxygenase

Reaction: Unknown + NADP(+) + H2O = 1-cyclohexylethanone + O2 + NADPH
Not balanced or not checked.
EC numbers: 1.14.13.84 (4-hydroxyacetophenone monooxygenase)

The same reaction in each source database:
- SABIO-RK 12216: H+ + NADPH + O2 + Acetylcyclohexane = Unknown + H2O + NADP+
